Organism: Chelativorans sp. (strain BNC1)

Sub-pathway: protoheme from protoporphyrin-IX
Step 1 of 1: Ferrochelatase, gene hemH (Meso_2724), UniProt Q11ES4, EC 4.98.1.1
  heme b + 2 H(+) = protoporphyrin IX + Fe(2+) [RHEA:22584]
  Location: Cytoplasm
  Function: Catalyzes the ferrous insertion into protoporphyrin IX.
  Evidence for the pathway: by sequence model

Pathway: protoheme biosynthesis (porphyrin-containing compound metabolism) in Chelativorans sp. (strain BNC1).
